# hsa-miR-17-5p

Organism: Mus musculus
Source: miRTarBase
Content: experimentally tested microRNA to target interactions; genes are those of the organism named

Repressed targets with strong evidence (4):
- Stat5a (signal transducer and activator of transcription 5A): Luciferase reporter assay, Western blot (site GCCAGGCACGUGGAAGAACUUUU, GCCAGGCACGUGGUUCAUGAAAU); PMID 22451425
- Tgfbr2 (transforming growth factor, beta receptor II): Luciferase reporter assay, qRT-PCR, Western blot; PMID 22095742
- Jak2 (Janus kinase 2): Luciferase reporter assay, Western blot (site CACGUGGAGUGUAUAAUACUUUG, CACGUGGAGUGUAUAAUUGAAAC); PMID 22451425
- Bcl2 (B cell leukemia/lymphoma 2): Luciferase reporter assay, Western blot (site CUAAUGAAACGGGAACCACUUUU, CUAAUGAAACGGGAACGUGAAAU); PMID 22451425

Weak evidence from HITS-CLIP聽, PMID 24038734 (2):
- Fem1a (fem 1 homolog a)
- Piwil2 (piwi-like RNA-mediated gene silencing 2)
